Equation: L-arginine + L-methionine = N-amidino-L-methionine + L-ornithine
Left side:
- L-arginine [L-argininium(1+)]: CHEBI:32682; formula C6H15N4O2, charge 1; SMILES NC(=[NH2+])NCCC[C@H]([NH3+])C(=O)[O-]
- L-methionine [L-methionine zwitterion]: CHEBI:57844; formula C5H11NO2S, charge 0; SMILES CSCC[C@H]([NH3+])C(=O)[O-]
Right side:
- N-amidino-L-methionine [N-amidino-L-methionine(1−)]: CHEBI:232121; formula C6H13N3O2S, charge 0; SMILES CSCC[C@H](NC(N)=[NH2+])C(=O)[O-]
- L-ornithine [L-ornithinium(1+)]: CHEBI:46911; formula C5H13N2O2, charge 1; SMILES [NH3+]CCC[C@H]([NH3+])C(=O)[O-]
Reaction SMILES (left to right): NC(=[NH2+])NCCC[C@H]([NH3+])C(=O)[O-].CSCC[C@H]([NH3+])C(=O)[O-]>>CSCC[C@H](NC(N)=[NH2+])C(=O)[O-].[NH3+]CCC[C@H]([NH3+])C(=O)[O-]
Status: approved, chemically balanced.

Enzymes curated in Swiss-Prot (1 proteins, 1 organisms):
- Salinispora tropica (strain ATCC BAA-916 / DSM 44818 / JCM 13857 / NBRC 105044 / CNB-440): st-amdt (A4X5N0; experimental; PMID:27289319)

Literature: PMID:27289319

Enzyme classification: EC 2.1.4.4, valine amidinotransferase
Rhea entry RHEA:82235.
